Organism: Paraburkholderia phytofirmans (strain DSM 17436 / LMG 22146 / PsJN) (Burkholderia phytofirmans)

Sub-pathway: UMP from uracil
Step 1 of 1: Uracil phosphoribosyltransferase, gene upp (Bphyt_1302), UniProt B2T2A6, EC 2.4.2.9
  UMP + diphosphate = 5-phospho-alpha-D-ribose 1-diphosphate + uracil [RHEA:13017]
  Cofactors: Mg(2+)
  Regulation: Allosterically activated by GTP.
  Evidence for the pathway: by sequence model

Pathway: UMP biosynthesis via salvage pathway (pyrimidine metabolism) in Paraburkholderia phytofirmans (strain DSM 17436 / LMG 22146 / PsJN) (Burkholderia phytofirmans).
